iBWG_1329: Citric Acid Cycle
Organism: Escherichia coli BW2952
14 reactions and 21 genes.

1. Fumarate reductase, EC 1.3.99.1
   2-Demethylmenaquinol 8 + Fumarate -> 2-Demethylmenaquinone 8 + Succinate  (cytosol)
   Genes: BWG_RS21405 and BWG_RS21410 and BWG_RS21415 and BWG_RS21420
   MetaNetX MNXR99639

2. Succinyl-CoA synthetase (ADP-forming), EC 6.2.1.5
   ATP + CoA + Succinate <-> ADP + Phosphate + Succinyl-CoA  (cytosol)
   Genes: BWG_RS03300 and BWG_RS03305
   Rhea 17664, 17663; KEGG R00405; MetaNetX MNXR104635

3. Fumarase, EC 4.2.1.2
   Fumarate + H2O <-> L-Malate  (cytosol)
   Genes: BWG_RS07895 or BWG_RS07890
   Rhea 12463, 12461; KEGG R01082; MetaNetX MNXR99705

4. Malate dehydrogenase, EC 1.1.1.37, 1.1.1.299
   L-Malate + NAD+ <-> H+ + NADH + Oxaloacetate  (cytosol)
   Genes: BWG_RS16230
   Rhea 21432, 21433; KEGG R00342; MetaNetX MNXR101439

5. Citrate synthase, EC 2.3.3.16, 2.3.3.1, 2.3.3.3
   Acetyl-CoA + H2O + Oxaloacetate -> Citrate + CoA + H+  (cytosol)
   Genes: BWG_RS03255
   Rhea 16847, 16846; KEGG R00351; MetaNetX MNXR96920

6. Aconitase (half-reaction A, Citrate hydro-lyase), EC 4.2.1.3
   Citrate <-> Cis-Aconitate + H2O  (cytosol)
   Genes: BWG_RS00600 or BWG_RS06125
   Rhea 10230, 10229; KEGG R01325; MetaNetX MNXR95386

7. Aconitase (half-reaction B, Isocitrate hydro-lyase), EC 4.2.1.3
   Cis-Aconitate + H2O <-> Isocitrate  (cytosol)
   Genes: BWG_RS00600 or BWG_RS06125
   Rhea 22145, 22144; KEGG R01900; MetaNetX MNXR95387

8. Isocitrate dehydrogenase (NADP), EC 1.1.1.42
   Isocitrate + NADP+ <-> 2-Oxoglutarate + CO2 + NADPH  (cytosol)
   Genes: BWG_RS05450
   Rhea 19629, 19630; KEGG R00267; MetaNetX MNXR100781

9. 2-Oxogluterate dehydrogenase, EC 1.2.1.52, 2.3.1.61, 1.8.1.4, 1.2.4.2
   2-Oxoglutarate + CoA + NAD+ -> CO2 + NADH + Succinyl-CoA  (cytosol)
   Genes: BWG_RS00590 and BWG_RS03290 and BWG_RS03295
   Rhea 27789, 27788; KEGG R08549; MetaNetX MNXR95655

10. Citrate lyase, EC 4.1.3.6
   Citrate -> Acetate + Oxaloacetate  (cytosol)
   Genes: (BWG_RS02730 and BWG_RS02735 and BWG_RS02740) and citX [BWG_RS02725]
   Rhea 10763, 10762; KEGG R00362; MetaNetX MNXR96731

11. Malate oxidase, EC 1.1.5.4
   L-Malate + O2 <-> Hydrogen peroxide + Oxaloacetate  (cytosol)
   Rhea 10513, 10512; KEGG R00360; MetaNetX MNXR101715

12. Malate dehydrogenase (ubiquinone 8 as acceptor)
   L-Malate + Ubiquinone-8 -> Oxaloacetate + Ubiquinol-8  (cytosol)
   Genes: BWG_RS10970
   Rhea 29084, 29086; MetaNetX MNXR101440

13. Malate dehydrogenase (menaquinone 8 as acceptor)
   L-Malate + Menaquinone 8 -> Menaquinol 8 + Oxaloacetate  (cytosol)
   Genes: BWG_RS10970
   Rhea 29090, 29089; MetaNetX MNXR101441

14. Fumarate reductase
   Fumarate + Menaquinol 8 -> Menaquinone 8 + Succinate  (cytosol)
   Genes: BWG_RS21405 and BWG_RS21410 and BWG_RS21415 and BWG_RS21420
   Rhea 29216, 29215; MetaNetX MNXR99637

Genes: BWG_RS00600, BWG_RS06125, BWG_RS00590, BWG_RS03290, BWG_RS03295, BWG_RS02730, BWG_RS02735, BWG_RS02740, citX, BWG_RS03255, BWG_RS21405, BWG_RS21410, BWG_RS21415, BWG_RS21420, BWG_RS07895, BWG_RS07890, BWG_RS05450, BWG_RS16230, BWG_RS10970, BWG_RS03300, BWG_RS03305